The M-Zodatoxin-Lt8a Spider Toxin (ZST) Family (TC 1.C.138)

Transporter Classification Database family. Class 1: Channels/Pores; subclass 1.C: Pore-Forming Toxins (Proteins and Peptides).

The M-Zodatoxin-Lt8a Spider Toxin (ZST) Family It is an insecticidal, cytolytic and antimicrobial peptide (Vassilevski et al. 2008, Kuzmenkov et al. 2016).

It has insecticidal activity against the flesh fly, S. carnaria, and the cockroach, N. cinerea (Vassilevski et al. 2008). as well as D. melanogaster (Kuzmenkov et al. 2016). It has hemolytic activity against human erythrocytes (EC50=6 uM) (Vassilevski et al. 2008). It has cytolytic activity against human leukocytes (EC50=3 uM) (Vassilevski et al. 2008). It also has antibacterial activity against the Gram-positive bacteria A. globiformis VKM Ac-1112 (MIC=0.5 uM), and B. subtilis VKM B-501 (MIC=0.6-0.9 uM), and against the Gram-negative bacteria, E. coli and P. aeruginosa (Kuzmenkov et al. 2016). It forms voltage-dependent, ion-permeable channels in membranes, and at high concentrations, it causes cell membrane lysis (Vassilevski et al. 2008).